# References for The Plasmolipin (Plasmolipin) Family (TC 1.A.64)

Carmosino, M., F. Rizzo, G. Procino, D. Basco, G. Valenti, B. Forbush, N. Schaeren-Wiemers, M.J. Caplan, and M. Svelto. (2010). MAL/VIP17, a New Player in the Regulation of NKCC2 in the Kidney. Mol. Biol. Cell 21: 3985-3997.
Chen, X., H. Shen, H. Liu, L. Tan, and N. Zhang. (2024). CMTM 6 promotes the development of thyroid cancer by inhibiting NIS activity through activating the MAPK signaling pathway. Funct Integr Genomics 24: 10.
Cui W., L. Yu, H. He, Y. Chu, J. Gao, B. Wan, L. Tang, S. Zhao. (2001). Cloning of human myeloid-associated differentiation marker (MYADM) gene whose expression was up-regulated in NB4 cells induced by all-trans retinoic acid. Mol Biol Rep. 28(3): 123-138.
Fischer I. and V.S. Sapirstein. (1994). Molecular cloning of plasmolipin. Characterization of a novel proteolipid restricted to brain and kidney. J. Biol. Chem. 269: 24912-24919.
Fujihara, Y., A. Oji, K. Kojima-Kita, T. Larasati, and M. Ikawa. (2018). Co-expression of sperm membrane proteins CMTM2A and CMTM2B is essential for ADAM3 localization and male fertility in mice. J Cell Sci 131:.
Hartzell, H.C., Z. Qu, K. Yu, Q. Xiao, and L.T. Chien. (2008). Molecular physiology of bestrophins: multifunctional membrane proteins linked to best disease and other retinopathies. Physiol. Rev. 88: 639-672.
Li, D., C. Jin, C. Yin, Y. Zhang, B. Pang, L. Tian, W. Han, D. Ma, and Y. Wang. (2007). An alternative splice form of CMTM8 induces apoptosis. Int J Biochem. Cell Biol. 39: 2107-2119.
Mezzadra, R., C. Sun, L.T. Jae, R. Gomez-Eerland, E. de Vries, W. Wu, M.E.W. Logtenberg, M. Slagter, E.A. Rozeman, I. Hofland, A. Broeks, H.M. Horlings, L.F.A. Wessels, C.U. Blank, Y. Xiao, A.J.R. Heck, J. Borst, T.R. Brummelkamp, and T.N.M. Schumacher. (2017). Identification of CMTM6 and CMTM4 as PD-L1 protein regulators. Nature 549: 106-110.
Miyazaki, A., S. Yogosawa, A. Murakami, and D. Kitamura. (2012). Identification of CMTM7 as a transmembrane linker of BLNK and the B-cell receptor. PLoS One 7: e31829.
Rubio-Ramos, A., L. Labat-de-Hoz, I. Correas, and M.A. Alonso. (2021). The MAL Protein, an Integral Component of Specialized Membranes, in Normal Cells and Cancer. Cells 10:.
Shaha, A., Y. Wang, X. Wang, D. Wang, D. Guinovart, B. Liu, and N. Kang. (2024). CMTM6 mediates the Warburg effect and promotes the liver metastasis of colorectal cancer. Exp Mol Med 56: 2002-2015.
Steed, E., N.T. Rodrigues, M.S. Balda, and K. Matter. (2009). Identification of MarvelD3 as a tight junction-associated transmembrane protein of the occludin family. BMC Cell Biol 10: 95.
Tosteson, M.T. and V.S. Sapirstein. (1981). Protein interactions with lipid bilayers: the channels of kidney plasma membrane proteolipids. J. Membr. Biol. 63: 77-84.
Yaffe, Y., I. Hugger, I.N. Yassaf, J. Shepshelovitch, E.H. Sklan, Y. Elkabetz, A. Yeheskel, M. Pasmanik-Chor, C. Benzing, A. Macmillan, K. Gaus, Y. Eshed-Eisenbach, E. Peles, and K. Hirschberg. (2015). The myelin proteolipid plasmolipin forms oligomers and induces liquid-ordered membranes in the Golgi complex. J Cell Sci 128: 2293-2302.
Zhou, J., J. Lei, J. Wang, C.L. Lian, L. Hua, Z.Y. He, and S.G. Wu. (2019). Bioinformatics-Based Discovery of -Like Transmembrane Member 5 as a Novel Biomarker for Breast Cancer. Front Cell Dev Biol 7: 361.